Caption: The classical p53-dependent nucleolar stress response pathway. Nucleolar stress is caused by e.g., mutation of ribosomal proteins (RP), impaired transcription of rDNA into rRNA, abrogated rRNA processing, disrupted nucleolar integrity as well as by genotoxic stressors, such as UV irradiation. As a consequence, RPs are released and bind and inhibit the E3-ubiquitin ligase MDM2. In turn, p53 is no longer degraded in the proteasome and is stabilized. Given the p53 accumulation, p53-mediated effects are propagated, such as cell cycle arrest, senescence, apoptosis or genotoxic stress. Note that also p53-independent routes exist, which are not indicated in this scheme.
Paper: Emerging Role of the Nucleolar Stress Response in Autophagy. Astrid S. Pfister. Front Cell Neurosci. 2019;13:156. PMC6503120, F1
Pathway figure: The classical p53-dependent nucleolar stress response pathway
